Cytochrome c oxidase, mitochondrial
Mus musculus, CORUM

Cytochrome oxidase (COX) is the fourth complex of the mitochondrial respiratory chain. It transfers electrons from ferrocytochrome c to molecular oxygen.

Synonyms: Cytochrome c oxidase (EC 1.9.3.1), mitochondrial; Complex IV; COX
Functions: generation of precursor metabolites and energy; aerobic respiration; protein binding; hydrogen transport; respiratory electron transport chain; mitochondrial inner membrane
Purification: far western blotting
Reference: PMID 12865426

Subunits (13):
- Cox6a1 (cytochrome c oxidase subunit 6A1): Cytochrome c oxidase subunit 6A1, mitochondrial
- Cox6b1 (cytochrome c oxidase, subunit 6B1): Cytochrome c oxidase subunit 6B1
- Cox7a2 (cytochrome c oxidase subunit 7A2): Cytochrome c oxidase subunit 7A2, mitochondrial
- Cox5a (cytochrome c oxidase subunit 5A): Cytochrome c oxidase subunit 5A, mitochondrial
- Cox6c (cytochrome c oxidase subunit 6C): Cytochrome c oxidase subunit 6C
- Cox8a (cytochrome c oxidase subunit 8A): Cytochrome c oxidase subunit 8A, mitochondrial
- Cox7b (cytochrome c oxidase subunit 7B): Cytochrome c oxidase subunit 7B, mitochondrial
- Cox7c (cytochrome c oxidase subunit 7C): Cytochrome c oxidase subunit 7C, mitochondrial
- Cox5b (cytochrome c oxidase subunit 5B): Cytochrome c oxidase subunit 5B, mitochondrial
- mt-Co3 (cytochrome c oxidase III, mitochondrial): Cytochrome c oxidase subunit 3
- Cox4i1 (cytochrome c oxidase subunit 4I1): Cytochrome c oxidase subunit 4 isoform 1, mitochondrial
- mt-Co1 (cytochrome c oxidase I, mitochondrial): Cytochrome c oxidase subunit 1
- Mtco2: Cytochrome c oxidase subunit 2
